Pathway figure: The wheat proline synthesis pathway in response to drought stress and exogenous SNP pretreatment
Paper: Exogenous SNP Alleviates Drought Stress in Wheat During the Grain-Filling Stage by Modulating TaP5CS Gene Transcription. Xinyu Xue, et al. Int J Mol Sci. 2025 Jan;26(2). PMC11765586, F6
Text mining of the figure suggests these Homo sapiens genes: WAS, APEX1, FLNB, USO1, NXF1, SEC14L2, TAP1, TAP2, ABCB9

Caption: Role of the wheat proline synthesis pathway in response to drought stress and exogenous SNP pretreatment. Red arrows indicate an increase in the expression of related gene transcripts, and purple arrows indicate a decrease in the expression of related gene transcripts
